Possible Homo sapiens genes, matched automatically to the figure's text: NPR1

Caption: Working model illustrating the role of ET in modulating the NPR1 dependency of SA-JA cross talk. Attack of Arabidopsis by the necrotrophic fungus A. brassicicola and the herbivorous insect F. occidentalis results in the biosynthesis of JA and the activation of the JA signaling pathway in which the E3 ubiquitin ligase SCFCOI1 and jasmonate ZIM-domain (JAZ) proteins that repress the transcription of JA-responsive genes are central components (; ). Activation of the JA signaling cascade leads to the activation of JA-responsive genes such as PDF1.2 and VSP2. SA suppresses JA-responsive gene expression in an NPR1-dependent manner. However, when ET signaling is stimulated, such as upon infection by the ET-inducer A. brassicicola, the NPR1 dependency of SA-JA cross talk is bypassed, resulting in wild-type levels of suppression of JA signaling in the npr1-1 mutant background.
Paper: Ethylene Modulates the Role of NONEXPRESSOR OF PATHOGENESIS-RELATED GENES1 in Cross Talk between Salicylate and Jasmonate Signaling. Antonio Leon-Reyes, et al. Plant Physiol. 2009 Apr;149(4):1797-1809. PMC2663751, F7
Pathway figure: Working model illustrating the role of ET in modulating the NPR1 dependency of SA-JA cross talk
